# CCAAT/enhancer binding protein (C/EBP), beta
KEGG ortholog K10048
Symbol: CEBPB

Pathways:
* Efferocytosis (map04148)
* IL-17 signaling pathway (map04657)
* TNF signaling pathway (map04668)
* map04900 (map04900)
* Tuberculosis (map05152)
* Transcriptional misregulation in cancer (map05202)

Functional classification:
* KEGG Orthology (KO) > Brite Hierarchies > Protein families: genetic information processing > Transcription factors
* Transcription factors > Eukaryotic type > Basic leucine zipper (bZIP) > C/EBP-like factors

Genes in model organisms:
* Homo sapiens (human): CEBPB
* Mus musculus (house mouse): Cebpb
* Rattus norvegicus (rat): Cebpb
* Danio rerio (zebrafish): cebpb

References:
* Akira S et al. A nuclear factor for IL-6 expression (NF-IL6) is a member of a C/EBP family. EMBO J 9:1897-906 (1990) PMID:2112087
